LPS lipid A biosynthesis in Salmonella dublin (strain CT_02021853)

Class: Bacterial outer membrane biogenesis

Member: Bifunctional protein GlmU, gene glmU (SeD_A4251), UniProt B5FN29, EC 2.7.7.23, 2.3.1.157
  alpha-D-glucosamine 1-phosphate + acetyl-CoA = N-acetyl-alpha-D-glucosamine 1-phosphate + CoA + H(+) [RHEA:13725]
  N-acetyl-alpha-D-glucosamine 1-phosphate + UTP + H(+) = UDP-N-acetyl-alpha-D-glucosamine + diphosphate [RHEA:13509]
  Cofactors: Mg(2+)
  Location: Cytoplasm
  Function: Catalyzes the last two sequential reactions in the de novo biosynthetic pathway for UDP-N-acetylglucosamine (UDP-GlcNAc). The C-terminal domain catalyzes the transfer of acetyl group from acetyl coenzyme A to glucosamine-1-phosphate (GlcN-1-P) to produce N-acetylglucosamine-1-phosphate (GlcNAc-1-P), which is converted into UDP-GlcNAc by the transfer of uridine 5-monophosphate (from uridine 5-triphosphate), a reaction catalyzed by the N-terminal domain.
  Evidence for the pathway: by sequence model
